Candidate Homo sapiens genes, from OCR of the figure and alias matching: CTNNB1, GSK3B, APC

Caption: β‐Catenin‐dependent pathway. a Off‐state. In the absence of Wnt‐signaling, β‐catenin is phosphorylated and degraded through the Axin/APC/GSK‐3β/CK1α destruction complex. Cytoplasmic active β‐catenin is maintained at a low level, and total β‐catenin is mainly involved in cell‐extracellular matrix adhesion. In the nucleus, the expressions of Wnt target genes are shut off by binding the transcription factor TCF/LEF to co‐repressors Groucho and HDAC. b On‐state. Upon binding of Wnt ligand to FZD and LRP co‐receptors, a signaling cascade is initiated. LRP and Dsh are phosphorylated by CK1α and GSK‐3β and the Axin/APC/GSK‐3β/CK1α complex are disrupted, thereby resulting in the impaired degradation and accumulation of β‐catenin in the cytoplasm. Then accumulated active β‐catenin translocates to the nucleus to serves as a transcriptional co‐regulator of Wnt target genes through forming an active transcription factor complex with TCF/LEF as well as CBP/p300
Paper: Update of Wnt signaling in implantation and decidualization. Qian Zhang, et al. Reprod Med Biol. 2016 Apr;15(2):95-105. PMC5715847, Figure 1
Pathway figure: B‐Catenin‐dependent pathway
